(R)-3-(phenyl)lactate glucoside (cpd48242) in ModelSEED biochemistry

formula C15H20O8, charge 0, mass 328.318; SMILES O=C(O[C@@H]1O[C@H](CO)[C@@H](O)[C@H](O)[C@H]1O)[C@H](O)Cc1ccccc1; InChIKey DQDHUJRGSAIBJC-LREAXHOUSA-N

MetaCyc CPD-24928

Formed in:
- UDP-glucose + (R)-phenyllactate <=> UDP + (R)-3-(phenyl)lactate glucoside (rxn60138)
Consumed in:
- Tropine + (R)-3-(phenyl)lactate glucoside <=> D-Glucose + Littorine (rxn60465)